Pathway figure: Comparative analysis of DEGs at different growth stages
Paper: Muscle Fiber Characteristics and Transcriptome Analysis in Slow- and Fast-Growing Megalobrama amblycephala. Xue Zou, et al. Genes (Basel). 2024 Feb;15(2). PMC10888202, F6
Candidate Homo sapiens genes, from OCR of the figure and alias matching: PGM1, GAPDH, PGK1

Caption: Comparative analysis of DEGs at different growth stages. (A) Schematic diagram of MAPK signaling pathway. (B) Schematic diagram of glycolytic pathway. The blue arrow represents DEGs in FG vs. SG at 4 mo, and the yellow arrow represents DEGs in FG vs. SG at 10 mo
